Pathway: thiamine diphosphate biosynthesis
Organism: Corynebacterium jeikeium (strain K411)

Class: Cofactor biosynthesis

Member: Phosphomethylpyrimidine synthase, gene thiC (jk0855), UniProt Q4JVZ0, EC 4.1.99.17
  5-amino-1-(5-phospho-beta-D-ribosyl)imidazole + S-adenosyl-L-methionine = 4-amino-2-methyl-5-(phosphooxymethyl)pyrimidine + CO + 5'-deoxyadenosine + formate + L-methionine + 3 H(+) [RHEA:24840]
  Cofactors: [4Fe-4S] cluster
  Evidence for the pathway: by sequence model
Member: Thiazole synthase, gene thiG (jk0850), UniProt Q4JVZ5, EC 2.8.1.10
  [ThiS sulfur-carrier protein]-C-terminal-Gly-aminoethanethioate + 2-iminoacetate + 1-deoxy-D-xylulose 5-phosphate = [ThiS sulfur-carrier protein]-C-terminal Gly-Gly + 2-[(2R,5Z)-2-carboxy-4-methylthiazol-5(2H)-ylidene]ethyl phosphate + 2 H2O + H(+) [RHEA:26297]
  Location: Cytoplasm
  Evidence for the pathway: by sequence model

Sub-pathway: thiamine phosphate from 4-amino-2-methyl-5-diphosphomethylpyrimidine and 4-methyl-5-(2-phosphoethyl)-thiazole
Step 1 of 1: Thiamine-phosphate synthase, gene thiE (jk0854), UniProt Q4JVZ1, EC 2.5.1.3
  2-[(2R,5Z)-2-carboxy-4-methylthiazol-5(2H)-ylidene]ethyl phosphate + 4-amino-2-methyl-5-(diphosphooxymethyl)pyrimidine + 2 H(+) = thiamine phosphate + CO2 + diphosphate [RHEA:47844]
  2-(2-carboxy-4-methylthiazol-5-yl)ethyl phosphate + 4-amino-2-methyl-5-(diphosphooxymethyl)pyrimidine + 2 H(+) = thiamine phosphate + CO2 + diphosphate [RHEA:47848]
  4-methyl-5-(2-phosphooxyethyl)-thiazole + 4-amino-2-methyl-5-(diphosphooxymethyl)pyrimidine + H(+) = thiamine phosphate + diphosphate [RHEA:22328]
  Cofactors: Mg(2+)
  Function: Condenses 4-methyl-5-(beta-hydroxyethyl)thiazole monophosphate (THZ-P) and 2-methyl-4-amino-5-hydroxymethyl pyrimidine pyrophosphate (HMP-PP) to form thiamine monophosphate (TMP).
  Evidence for the pathway: by sequence model
